IL2 signaling events mediated by STAT5

Organism: Homo sapiens
Source: NCI-Nature Pathway Interaction Database il2_stat5pathway

Outcomes:
- CD4-positive CD25-positive alpha-beta regulatory T cell lineage commitment: activated by: STAT5 (dimer)-active {active}
- G1/S transition of mitotic cell cycle: activated by: cyclin A (CCNA2)
- G1/S transition of mitotic cell cycle: activated by: Cyclin D3 (CCND3)
- G1/S transition of mitotic cell cycle: activated by: Cyclin D2 (CCND2)
- G1/S transition of mitotic cell cycle: activated by: CDK6
- activation-induced cell death of T cells: negative regulators: BCL2 {O-phospho-L-serine at 70}
- activation-induced cell death of T cells: negative regulators: BCL-X (BCL2L1)
- activation-induced cell death of T cells: negative regulators: STAT5 (dimer)-active {active}
- cell proliferation: activated by: MYC

Steps (the source gives no order; links and order are inferred where one step's product is used by another):

Reaction 1: Gene expression
Product: CDK6
Activated by: STAT5 (dimer)-active {active} [nucleus]
Where:
  STAT5 (dimer)-active {active} = any of STAT5B (dimer) {active, form 1}, STAT5A/B (dimer) {active}, STAT5A (dimer) {active, form 1}
  STAT5B (dimer) {active, form 1} = complex of 2 STAT5B {O4'-phospho-L-tyrosine at 699}
  STAT5A (dimer) {active, form 1} = complex of 2 STAT5A {O4'-phospho-L-tyrosine at 694}
Evidence (PubMed): 10072077
Leads to: G1/S transition of mitotic cell cycle

Reaction 2: Gene expression
Product: Cyclin D3 (CCND3)
Activated by: STAT5 (dimer)-active {active} [nucleus] | IL2/IL2R alpha/beta/gamma/JAK1/LCK/JAK3/SHC/GAB2/GRB2/SOS1/SHP2/PI3K {active} [integral to membrane]
Where:
  IL2/IL2R alpha/beta/gamma/JAK1/LCK/JAK3/SHC/GAB2/GRB2/SOS1/SHP2/PI3K {active} = complex of P110-alpha (PIK3CA), JAK3 {active, O4'-phospho-L-tyrosine at 980, O4'-phospho-L-tyrosine at 981}, JAK1 {active, O4'-phospho-L-tyrosine at 1022, O4'-phospho-L-tyrosine at 1023}, SHC (SHC1) {O-phospho-L-serine, O4'-phospho-L-tyrosine at 349, O4'-phospho-L-tyrosine at 350, O4'-phospho-L-tyrosine at 427}, PIK3R1 {O4'-phospho-L-tyrosine}, GAB2 {O4'-phospho-L-tyrosine at 614, O4'-phospho-L-tyrosine at 643}, SHP2 (PTPN11) {O4'-phospho-L-tyrosine}, IL2R beta (IL2RB) {O4'-phospho-L-tyrosine at 364, O4'-phospho-L-tyrosine at 381, O4'-phospho-L-tyrosine at 384, O4'-phospho-L-tyrosine at 387, O4'-phospho-L-tyrosine at 418, O4'-phospho-L-tyrosine at 536}, IL2R gamma (IL2RG) {O4'-phospho-L-tyrosine}, Lck {active, O4'-phospho-L-tyrosine at 394}, Grb2, IL2R alpha (IL2RA), IL2 {O-glycosyl-L-threonine at 23}, SOS1
Evidence (PubMed): 9390691, 10072077
Leads to: G1/S transition of mitotic cell cycle

Reaction 3: Gene expression
Product: BCL-X (BCL2L1)
Activated by: STAT5 (dimer)-active {active} [nucleus]
Evidence (PubMed): 10679091, 8617294
Leads to: activation-induced cell death of T cells

Reaction 4: Gene expression
Product: BCL2 {O-phospho-L-serine at 70}
Activated by: STAT5 (dimer)-active {active} [nucleus]
Evidence (PubMed): 10679091, 8617294
Leads to: activation-induced cell death of T cells

Reaction 5: Gene expression
Product: Cyclin D2 (CCND2)
Activated by: STAT5 (dimer)-active {active} [nucleus] | SP1
Evidence (PubMed): 11160217, 10072077
Leads to: G1/S transition of mitotic cell cycle

Reaction 6: Gene expression
Product: cyclin A (CCNA2)
Activated by: STAT5 (dimer)-active {active} [nucleus]
Evidence (PubMed): 10072077
Leads to: G1/S transition of mitotic cell cycle

Reaction 7: Gene expression
Product: IL2R alpha (IL2RA)
Takes place in: integral to membrane
Activated by: Elf1 | STAT5 (dimer)-active {active} [nucleus]
Evidence (PubMed): 9104808, 9121484, 11485747, 9395528
Leads to: CD4-positive CD25-positive alpha-beta regulatory T cell lineage commitment

Reaction 8: Gene expression
Product: MYC
Takes place in: nucleus
Activated by: STAT5 (dimer)-active {active}
Evidence (PubMed): 10679091
Leads to: cell proliferation

Reaction 9: Gene expression
Product: Perforin 1 (PRF1)
Takes place in: secretory granule
Activated by: STAT5 (dimer)-active {active} [nucleus]
Evidence (PubMed): 10544201

Reaction 10: Gene expression
Product: FOXP3
Activated by: the process CD4-positive CD25-positive alpha-beta regulatory T cell lineage commitment | STAT5 (dimer)-active {active} [nucleus]
Evidence (PubMed): 16645171, 17182565

Reaction 11: Gene expression
Product: FASLG
Takes place in: extracellular region
Activated by: STAT5 (dimer)-active {active} [nucleus]
Evidence (PubMed): 10514006

Reaction 12: Gene expression
Product: IL4
Takes place in: extracellular region
Activated by: STAT5 (dimer)-active {active} [nucleus]
Evidence (PubMed): 15004274, 14614860

Reaction 13: Gene expression
Product: TNFB (LTA)
Activated by: STAT5 (dimer)-active {active} [nucleus]
Evidence (PubMed): 9541574

Members (30): BCL2, BCL2L1, CCNA2, CCND2, CCND3, CDK6, ELF1, FASLG, FOXP3, GAB2, GRB2, IL2, IL2RA, IL2RB, IL2RG, IL4, JAK1, JAK3, LCK, LTA, MYC, PIK3CA, PIK3R1, PRF1, PTPN11, SHC1, SOS1, SP1, STAT5A, STAT5B